# Cetraxate (INN)
KEGG drug D07663

Properties:
* Formula: C17H23NO4
* Exact mass: 305.1627
* Mol weight: 305.37

Efficacy:
* Anti-ulcerative

Interactions:
* Drug interaction

Class:
* Gastrointestinal agent
* DG01975  Agents for peptic ulcer
* DG02008  Gastric mucosal protectant

Classification:
* Risk category of Japanese OTC drugs > Third-class OTC drugs > Inorganic and organic chemicals > Cetraxate
* Drug groups > Gastrointestinal agent > DG01975  Agents for peptic ulcer > DG02008  Gastric mucosal protectant > DG01870  Cetraxate

Comment:
* Same as: C01564
* Chemical structure group: DG01870
* Product (DG01870): D02266<JP>

Cross-references:
* CAS: 34675-84-8
* PubChem: 51091967
* ChEBI: 17340
* LigandBox: D07663
